Curated chemical-gene interactions, Comparative Toxicogenomics Database
Organism: Homo sapiens

Effects on cell and tissue processes:
- 5-nitro-2-(3-phenylpropylamino)benzoic acid inhibits the reaction [the compound results in decreased chloride transmembrane transport], in Erythrocytes, Cell Membrane (PMID 7726565)
- the compound results in decreased chloride transmembrane transport, in Erythrocytes, Cell Membrane (PMID 7726565)
- Flufenamic Acid inhibits the reaction [the compound results in decreased chloride transmembrane transport], in Erythrocytes, Cell Membrane (PMID 7726565)

Compound: 5-nitro-2-(N-3-(4-azido-2,3,5,6-tetrafluorophenyl)propylamino)benzoic acid (MeSH C093116)
